Trimetozine (USAN/INN)
KEGG drug D06237

## Properties
Formula: C14H19NO5
Exact mass: 281.1263
Mol weight: 281.30

## Efficacy
Sedative-hypnotic

## Cross-references
CAS: 635-41-6
PubChem: 47207895
LigandBox: D06237
NIKKAJI: J6.909D
